MEAF6 (MYST/Esa1 associated factor 6)
Homo sapiens, CollecTRI2

Regulator class: candidate transcription cofactor
Content: signed links from curated resources and from text mining of abstracts (ExTRI2); counts in brackets are statements of an increase or a decrease

Activated targets (1):
- IL6 (interleukin 6): ExTRI2 (2 up, 0 down); PMID 35074616
